Ortholog: mastermind-like domain-containing protein 1
KEGG ortholog K19512
Symbol: MAMLD1

Diseases:
- Hypospadias (H02175)

Functional classification:
- KEGG Orthology (KO) > Not Included in Pathway or Brite > Unclassified: genetic information processing > Transcription

Genes in model organisms:
- Homo sapiens (human): MAMLD1
- Mus musculus (house mouse): Mamld1

References:
- Fukami M et al. Mastermind-like domain-containing 1 (MAMLD1 or CXorf6) transactivates the Hes3 promoter, augments testosterone production, and contains the SF1 target sequence. J Biol Chem 283:5525-32 (2008) doi:10.1074/jbc.M703289200
